B4GALT1 (UDP-Gal:betaGlcNAc beta 1,4- galactosyltransferase, polypeptide 1)
Signalling relations curated in SPIKE. Organism: Homo sapiens.

- Upstream: MYC inhibits (-) B4GALT1 by transcription regulation. MYC putative target genes [Zeller 2006, PMID 17093053]
- Upstream: ESR1 activates (+) B4GALT1 by dephosphorylation [Wang 2004, PMID 14605097]